A pathway curated in 1 organisms.

Sub-pathway: stachyose from raffinose
Step 1 of 1:
- Stachyose synthase (EC 2.4.1.67), 1 protein: alpha-D-galactosyl-(1->3)-1D-myo-inositol + raffinose = stachyose + myo-inositol

Pathway: stachyose biosynthesis (glycan metabolism).
